Somitogenesis in the context of spondylocostal dysostosis
Organism: Homo sapiens. WikiPathways WP4785.
Classified as: Adams-Oliver syndrome; spondylocostal dysostosis; altered Notch signaling pathway

Taken from The role of Notch in patterning the human vertebral column by Sally L Dunwoodie and The many roles of Notch signaling during vertebrate somitogenesis by Kanu Wahi, Matthew S. Bochter, Susan E. Cole.

Spondylocostal dysostosis-associated genes refine Notch1 signaling in the anterior presomitic mesoderm in mammalian somitogenesis. Interaction between Notch pathway components. Dll1 activates Notch1 signaling producing N1ICD, and Dll3 inhibits Notch1 signaling. N1ICD activates transcription of Mesp2, Lfng and Hes7. Hes7 protein inhibits its own transcription and that of Lfng. The effect of Lfng on Notch1 signaling is contradictory; it can potentiate Notch1 signaling in cultured mammalian cells, and inhibit signaling in the embryo. Mesp2 protein activates the transcription of Lfng, Ripply2 and Epha4. Ripply2 inhibits the transcription of Mesp2 and Epha4 is implicated in somite border formation in zebrafish but is not required for this in mouse.

Linked with a dotted arrow to the GeneProduct nodes are diseases caused by mutation in the respective gene.

How the pathway is wired (the order is not curated; it follows the arrows of the diagram):
1. DLL1 stimulates NOTCH1 (PMID 16144902)
2. NOTCH1 -> OMIM:616028 Adams-Oliver syndrome 5 (dashed line)
3. NOTCH1 stimulates MESP2 (PMID 18485326)
4. NOTCH1 stimulates LFNG (PMID 12110169, 12110168)
5. NOTCH1 stimulates HES7 (PMID 11260262)
6. MESP2 -> OMIM:608681 Spondylocostal dysostosis 2, autosomal recessive (dashed line)
7. MESP2 -| TBX6 (PMID 18579680)
8. MESP2 stimulates LFNG (PMID 15902259)
9. MESP2 stimulates RIPPLY2 (PMID 17360776)
10. MESP2 stimulates EPHA4 (PMID 16728472)
11. TBX6 -> OMIM:122600 Spondylocostal dysostosis 5 (dashed line)
12. TBX6 stimulates MESP2 (PMID 16505380, 18849530)
13. LFNG -| NOTCH1 (PMID 15902259, 12529645)
14. LFNG stimulates NOTCH1 (PMID 15574878)
15. LFNG -> OMIM:609813 Spondylocostal dysostosis 3, autosomal recessive (dashed line)
16. RIPPLY2 -| TBX6 (PMID 29761784)
17. RIPPLY2 -> OMIM:616566 Spondylocostal dysostosis 6, autosomal recessive (dashed line)
18. HES7 -| LFNG (PMID 16342160)
19. HES7 -| HES7 (PMID 11260262)
20. HES7 -> OMIM:613686 Spondylocostal dysostosis 4, autosomal recessive (dashed line)
21. DLL3 -> OMIM:277300 Spondylocostal dysostosis 1, autosomal recessive (dashed line)
22. DLL3 -| NOTCH1 (PMID 16144902)

Members (9): DLL3, TBX6, EPHA4, LFNG, RIPPLY2, HES7, DLL1, NOTCH1, MESP2

References:
- Cornier AS et al. (2008) Mutations in the MESP2 gene cause spondylothoracic dysostosis/Jarcho-Levin syndrome. Am J Hum Genet. PMID 18485326
- Morales AV et al. (2002) Periodic Lunatic fringe expression is controlled during segmentation by a cyclic transcriptional enhancer responsive to notch signaling. Dev Cell. PMID 12110168
- Dale JK et al. (2003) Periodic notch inhibition by lunatic fringe underlies the chick segmentation clock. Nature. PMID 12529645
- Yasuhiko Y et al. (2006) Tbx6-mediated Notch signaling controls somite-specific Mesp2 expression. Proc Natl Acad Sci U S A. PMID 16505380
- Morimoto M et al. (2005) The Mesp2 transcription factor establishes segmental borders by suppressing Notch activity. Nature. PMID 15902259
- Nakajima Y et al. (2006) Identification of Epha4 enhancer required for segmental expression and the regulation by Mesp2. Development. PMID 16728472
- Zhao W et al. (2018) Ripply2 recruits proteasome complex for Tbx6 degradation to define segment border during murine somitogenesis. Elife. PMID 29761784
- Yasuhiko Y et al. (2008) Functional importance of evolutionally conserved Tbx6 binding sites in the presomitic mesoderm-specific enhancer of Mesp2. Development. PMID 18849530
- Ladi E et al. (2005) The divergent DSL ligand Dll3 does not activate Notch signaling but cell autonomously attenuates signaling induced by other DSL ligands. J Cell Biol. PMID 16144902
- Cole SE et al. (2002) Clock regulatory elements control cyclic expression of Lunatic fringe during somitogenesis. Dev Cell. PMID 12110169
- Chen J et al. (2005) Negative feedback loop formed by Lunatic fringe and Hes7 controls their oscillatory expression during somitogenesis. Genesis. PMID 16342160
- Oginuma M et al. (2008) Mesp2 and Tbx6 cooperatively create periodic patterns coupled with the clock machinery during mouse somitogenesis. Development. PMID 18579680
- Dunwoodie SL (2009) The role of Notch in patterning the human vertebral column. Curr Opin Genet Dev. PMID 19608404
- Wahi K et al. (2016) The many roles of Notch signaling during vertebrate somitogenesis. Semin Cell Dev Biol. PMID 25483003
- Morimoto M et al. (2007) The negative regulation of Mesp2 by mouse Ripply2 is required to establish the rostro-caudal patterning within a somite. Development. PMID 17360776
- Bessho Y et al. (2001) Hes7: a bHLH-type repressor gene regulated by Notch and expressed in the presomitic mesoderm. Genes Cells. PMID 11260262
- Yang LT et al. (2005) Fringe glycosyltransferases differentially modulate Notch1 proteolysis induced by Delta1 and Jagged1. Mol Biol Cell. PMID 15574878